Category: Dwarfin/SMAD
Organism: Homo sapiens
Source: UniProt family, family

Members (8):
- SMAD1, SMAD2, SMAD3, SMAD4, SMAD5, SMAD6, SMAD7, SMAD9